Pathway figure: XRCC1 is instrumental in base excision repair (BER) of small oxidative lesions and a related mechanism for the repair of single-strand breaks (SSB-R), both caused by ionizing radiation
Paper: ERCC1 and XRCC1 as biomarkers for lung and head and neck cancer. Alec Vaezi, et al. Pharmgenomics Pers Med. 2011;4:47-63. PMC3513219, Figure 2
Automatic matches of the figure's words to Homo sapiens gene names (unchecked): OGG1, XRCC1, LIG3, PNKP, POLB

Caption: XRCC1 is instrumental in base excision repair (BER) of small oxidative lesions and a related mechanism for the repair of single-strand breaks (SSB-R), both caused by ionizing radiation. Oxidative damage and alkylation leads to small alterations of bases that are principally repaired through BER pathway. Damaged bases are recognized and excised by glycosylases, such as OGG1, which removes the abundant oxidative lesion 8-oxodeoxyguanosine. Excision of the damaged base leaves an abasic (AP) site. The DNA backbone adjacent to the AP site is incised by APE1 endonuclease to create a single-strand break (SSB). XRCC1 has no enzymatic activity, but is critical as a scaffolding protein in BER. It is recruited to the site of damage by the glycosylase or by PARP1, which binds the newly created SSB. XRCC1 forms a tight complex with LIG3, the ligase that seals the SSB repair intermediate to complete BER. Primary SSBs, a common consequence of ionizing radiation, are directly recognized by PARP1, which recruits XRCC1-LIG3 to repair the broken strand. PNKP removes 3′ phosphate groups that block DNA ligation by LIG3. Polβ may be required to replace missing nucleotides at the site of the break.
